Agonism, Androgen receptor leads to Reduction, 17beta-estradiol synthesis by ovarian granulosa cells
Key event relationship 1384, AOP-Wiki
Upstream event: Agonism, Androgen receptor
Downstream event: Reduction, 17beta-estradiol synthesis by ovarian granulosa cells

Taxa (evidence): fathead minnow (moderate), Fundulus heteroclitus (moderate)
Life stages: Adult, reproductively mature (moderate)
Sex: Female (high)

Part of:
- Androgen receptor agonism leading to reproductive dysfunction (in repeat-spawning fish) (AOP 23)

Description:
At present, a direct structural/functional link between androgen receptor agonism and reduced estradiol synthesis by ovarian granulosa cells is not known. The linkage is thought to operate indirectly via endocrine feedback along the hypothalamic-pituitary-gonadal axis and subsequent effects on the regulation of enzymes involved in ovarian steroidogenesis. This relationship is primarily supported by association/correlation.

Weight of evidence:
Updated 2017-03-17.

Biological plausibility:
Synthesis of the steroidogenic enzymes that catalyze the formation of testosterone from cholesterol as a precursor as well as 17ß-estradiol (E2) from testosterone is stimulated by gonadotropins whose synthesis and secretion are in turn regulated by gonadotropin releasing hormone (GnRH) released from the hypothalamus (Payne and Hales 2004; Norris 2007; Miller 1988). Strong AR agonists are thought to exert negative feedback along the hypothalamic-pituitary-gonadal axis, leading to decreased stimulation of the steroidogenic pathway and subsequent declines in E2 production.

Empirical evidence:
Direct support for the effect of AR agonists on estrogen production by ovary tissue:
- Ekman et al. (2011) reported reductions in ex vivo E2 production by ovary tissue collected from fathead minnows exposed to 17ß-trenbolone in vivo. However, among four exposure durations assessed (1, 2, 4, 8 d), E2 production was only reduced following 2 d of exposure.
- Glinka et al. (2015) reported reductions in E2 production in female Fundulus heteroclitus following 21 d of exposure to 0.5 or 5.0 ug 5alpha-dihydrotestosterone.
- Rutherford et al. (2015) demonstrate reduced E2 production in Fundulus heteroclitus following exposure to 100 ug 5alpha-dihydrotestosterone (a non-aromatizable androgen) or 0.1 and 1.0 ug methyltestosterone (an aromatizable androgen) for 14 d,
- Sharpe et al. (2004) reported reductions in E2 production in female Fundulus heteroclitus following exposure to 0.25 or 1.0 ug methyltestosterone/L for 7d, and in females exposed to 0.001, 0.01, or 0.1 ug methyltestosterone/L for 14 d.

Uncertainties and inconsistencies:
The work of Ekman et al. (2011) demonstrates the effects can be transient due to complex compensatory behaviors.

Quantitative understanding:
- At present, the scope of data for associating AR-activation potency with decreased E2 production is not sufficient to describe a quantitative response-response relationship.

Taxonomic applicability:
This KER is potentially applicable to sexually mature, female, vertebrates.
- Androgen receptor orthologs are primarily limited to vertebrates (Baker 1997; Thornton 2001; Eick and Thornton 2011; Markov and Laudet 2011).
- Key enzymes needed to synthesize 17β-estradiol first appear in the common ancestor of amphioxus and vertebrates (Markov et al. 2009; Baker 2011).

References:
- Baker ME. 1997. Steroid receptor phylogeny and vertebrate origins. Molecular and cellular endocrinology 135(2): 101-107.
- Baker ME. 2011. Origin and diversification of steroids: Co-evolution of enzymes and nuclear receptors. Mol Cell Endocrinol 334: 14-20.
- Eick GN, Thornton JW. 2011. Evolution of steroid receptors from an estrogen-sensitive ancestral receptor. Molecular and cellular endocrinology 334(1-2): 31-38.
- Ekman DR, Villeneuve DL, Teng Q, Ralston-Hooper KJ, Martinović-Weigelt D, Kahl MD, Jensen KM, Durhan EJ, Makynen EA, Ankley GT, Collette TW. Use of gene expression, biochemical and metabolite profiles to enhance exposure and effects assessment of the model androgen 17β-trenbolone in fish. Environ Toxicol Chem. 2011 Feb;30(2):319-29. doi: 10.1002/etc.406.
- Markov GV, Laudet V. 2011. Origin and evolution of the ligand-binding ability of nuclear receptors. Molecular and cellular endocrinology 334(1-2): 21-30.
- Markov GV, Tavares R, Dauphin-Villemant C, Demeneix BA, Baker ME, Laudet V. Independent elaboration of steroid hormone signaling pathways in metazoans. Proc Natl Acad Sci U S A. 2009 Jul 21;106(29):11913-8. doi: 10.1073/pnas.0812138106.
- Miller WL. 1988. Molecular biology of steroid hormone synthesis. Endocrine reviews 9(3): 295-318.
- Norris DO. 2007. Vertebrate Endocrinology. Fourth ed. New York: Academic Press.
- Payne AH, Hales DB. 2004. Overview of steroidogenic enzymes in the pathway from cholesterol to active steroid hormones. Endocrine reviews 25(6): 947-970.
- Thornton JW. 2001. Evolution of vertebrate steroid receptors from an ancestral estrogen receptor by ligand exploitation and serial genome expansions. Proceedings of the National Academy of Sciences of the United States of America 98(10): 5671-5676.